In utero exposure to DEHP alters cholesterol metabolism
Mechanisms Mediating Environmental Chemical-Induced Endocrine Disruption in the Adrenal Gland. Daniel B. Martinez-Arguelles, et al. Front Endocrinol (Lausanne). 2015;6:29. PMC4349159, F2

In utero exposure to DEHP alters cholesterol metabolism. The scavenger receptor class BI (SR-BI) pathway, which facilitates the uptake of cholesterol from HDL, is the predominant source of cholesterol for adrenal steroidogenesis. The esterified cholesterol delivered by SR-BI and obtained from lipid droplets is de-esterified by hormone-sensitive lipase (HSL) for steroid biosynthesis. In utero DEHP exposure increases expression of the low-density lipoprotein receptor (LDLR) and de novo cholesterol synthesis pathway but decreases HSL expression. HSL function appears to be insufficient to release free cholesterol, thus decreasing the pool of free cholesterol. Some of the esterified cholesterol is shunted to lipid droplets, increasing their size. The data suggest that increased de novo cholesterol synthesis is critical to maintain steroidogenesis.
